LncRNAs regulate host innate immune response
Diverse roles of long non‐coding RNAs in viral diseases. Lucy Ginn, et al. Rev Med Virol. 2020 Nov 27 :10.1002/rmv.2198. PMC7753287, FIGURE 2

LncRNAs regulate host innate immune response. From left to right: TLR4 and TLR7‐induced lncRNA GOT promotes host viral replication. TLRs‐upregulated LncRNA Cox2 binds to hnRNPs and thereby controlling immune genes and immune response. LncRNA Morrbid regulates PI3K/AKT pathway and BCL2L11 through the interaction with PRC2 complex. The‐type I IFN receptor, IFNAR1, synergically increases lncRNA ISR expression which promotes viral replication. TNFα induces lncRNA THRIL via NF‐κB. THRIL binds to hnRNPs and contributes to TNFα and other cytokines expression. lncRNAs, Long non‐coding RNAs; TLR, toll‐like receptors; GOT, glutamic‐oxaloacetic transaminase; hnRNP, heterogeneous nuclear ribonucleoprotein E1; PRC, polycomb repressive complex 2; ISR, interferon‐stimulated lncRNA, TNF, tumour necrosis factor

Candidate Homo sapiens genes, from OCR of the figure and alias matching: TLR7, TLR4, TLR2, TLR8, TRA, TRB, TRD, TRG, IFNA1, IFNA2, IFNA4, IFNA5, IFNA7, IFNA8, IFNA17, IFNA6, IFNA10, IFNA13, IFNA14, IFNA16, IFNA21, TNF, IFNAR2, IFNAR1, TYK2, IKBKG, CHUK, IKBKB, LSR, PIK3CA, PIK3CG, PIK3R3, PIK3R4, PIK3CB, PIK3CD, PIK3R5, PIK3R6, AKT2, AKT3, AKT1, SUZ12, EED, EZH2, BCL2L11, IL9, CSF1, CXCL10, CD8A, CD8B, RELA
